2 oxidized [cytochrome P450] + NADH = 2 reduced [cytochrome P450] + NAD(+) + H(+)
Rhea reaction RHEA:57420

Participants:
- 2 x oxidized [cytochrome P450]: GENERIC:14627; reactive part Fe(III)-heme b (CHEBI:55376)
- NADH [NADH(2−)]: CHEBI:57945; formula C21H27N7O14P2, charge -2; SMILES NC(=O)C1=CN([C@@H]2O[C@H](COP(=O)([O-])OP(=O)([O-])OC[C@H]3O[C@@H](n4cnc5c(N)ncnc54)[C@H](O)[C@@H]3O)[C@@H](O)[C@H]2O)C=CC1
- 2 x reduced [cytochrome P450]: GENERIC:14628; reactive part heme b (CHEBI:60344)
- NAD(+) [NAD(1−)]: CHEBI:57540; formula C21H26N7O14P2, charge -1; SMILES NC(=O)c1ccc[n+]([C@@H]2O[C@H](COP(=O)([O-])OP(=O)([O-])OC[C@H]3O[C@@H](n4cnc5c(N)ncnc54)[C@H](O)[C@@H]3O)[C@@H](O)[C@H]2O)c1
- H(+) [hydron]: CHEBI:15378; formula H, charge 1; SMILES [H+]
Reaction SMILES (left to right): C=CC1=C(C)/C2=C/C3=C(C=C)C(C)=C4/C=C5/C(C)=C(CCC(=O)[O-])C6=[N+]5[Fe-]5(N43)N3C(=C6)C(CCC(=O)[O-])=C(C)/C3=C/C1=[N+]25.C=CC1=C(C)/C2=C/C3=C(C=C)C(C)=C4/C=C5/C(C)=C(CCC(=O)[O-])C6=[N+]5[Fe-]5(N43)N3C(=C6)C(CCC(=O)[O-])=C(C)/C3=C/C1=[N+]25.NC(=O)C1=CN([C@@H]2O[C@H](COP(=O)([O-])OP(=O)([O-])OC[C@H]3O[C@@H](N4C=NC5=C4N=CN=C5N)[C@H](O)[C@@H]3O)[C@@H](O)[C@H]2O)C=CC1>>C=CC1=C(C)/C2=C/C3=C(C=C)C(C)=C4/C=C5/C(C)=C(CCC(=O)[O-])C6=[N+]5[Fe-2]5(N43)N3C(=C6)C(CCC(=O)[O-])=C(C)/C3=C/C1=[N+]25.C=CC1=C(C)/C2=C/C3=C(C=C)C(C)=C4/C=C5/C(C)=C(CCC(=O)[O-])C6=[N+]5[Fe-2]5(N43)N3C(=C6)C(CCC(=O)[O-])=C(C)/C3=C/C1=[N+]25.NC(=O)C1=CC=C[N+]([C@@H]2O[C@H](COP(=O)([O-])OP(=O)([O-])OC[C@H]3O[C@@H](N4C=NC5=C4N=CN=C5N)[C@H](O)[C@@H]3O)[C@@H](O)[C@H]2O)=C1.[H+]
Status: approved, chemically balanced.

Enzymes curated in Swiss-Prot (1 proteins, 1 organisms):
- Amycolatopsis sp. (strain ATCC 39116 / 75iv2): gcoB, Aromatic O-demethylase, reductase subunit (P0DPQ8; experimental; PMID:29950589)

Literature: PMID:29950589
